A compound

Properties
* Formula: C79H136N2O29P4
* Exact mass: 1700.8179
* Mol weight: 1701.81

Reactions
* CDP-ribitol + 4-O-[(2R)-1-Glycerophospho]-N-acetyl-beta-D-mannosaminyl-(1->4)-N-acetyl-alpha-D-glucosaminyl-diphospho-ditrans,octacis-undecaprenol <=> CMP + this compound (R11613, EC 2.7.8.46)
* n CDP-ribitol + this compound <=> n CMP + 4-O-[(1-D-Ribitylphospho)n-(1-D-ribitylphospho)-(2R)-1-glycerophospho]-N-acetyl-beta-D-mannosaminyl-(1->4)-N-acetyl-alpha-D-glucosaminyl-diphospho-ditrans,octacis-undecaprenol (R11614, EC 2.7.8.47)

Pathways
* Teichoic acid biosynthesis (map00552)

The compound described above: 4-O-[1-D-Ribitylphospho-(2R)-1-glycerophospho]-N-acetyl-beta-D-mannosaminyl-(1->4)-N-acetyl-alpha-D-glucosaminyl-diphospho-ditrans,octacis-undecaprenol
KEGG compound C21503

Comment
* Same as: G13168

Cross-references
* PubChem: 333497486
